Recon3D flux-consistent model: Transport, extracellular (part 9 of 20)
Organism: Homo sapiens
2652 reactions and 291 genes.

- Sodium [extracellular space] + L-Threonine [extracellular space] + L-Valine [cytosol] → Sodium [cytosol] + L-Threonine [cytosol] + L-Valine [extracellular space]. Y+Lat2 Utilized Transport, encoded by SLC7A6. PMID 14770309, 14770310.
- Sodium [extracellular space] + L-Threonine [cytosol] + L-Tyrosine [extracellular space] → Sodium [cytosol] + L-Threonine [extracellular space] + L-Tyrosine [cytosol]. Y+Lat2 Utilized Transport, encoded by SLC7A6. PMID 14770309, 14770310.
- L-Threonine [extracellular space] ⇌ L-Threonine [cytosol]. Major Facilitator (Mfs) Tcdb:2.A.1.44.1, encoded by SLC43A1. PMID 10049700, 10574970, 11389679, 11557028, 11564694, 12824232, 12930836, 14574404, 16288981, 911815.
- Sodium [extracellular space] + L-Threonine [cytosol] + L-Valine [extracellular space] → Sodium [cytosol] + L-Threonine [extracellular space] + L-Valine [cytosol]. Y+Lat2 Utilized Transport, encoded by SLC7A6. PMID 14770309, 14770310.
- 2 Sodium [extracellular space] + L-Threonine [extracellular space] + Chloride [extracellular space] → 2 Sodium [cytosol] + L-Threonine [cytosol] + Chloride [cytosol]. Transport of L-Threonine by Atb0 Transporter, encoded by SLC6A14. PMID 18195088. ATB0 is both sodium and chloride coupled, with reaction stoichiometry 2Na+:1cl:1amino acid. The transporter is localted in the intestine, has a broad substrate specificity (both neutral and cationic amino acids), but is not involved in the transport of aspartate, glutamate and proline (PMID:18195088).
- L-Threonine [cytosol] + L-Lysine [extracellular space] → L-Threonine [extracellular space] + L-Lysine [cytosol]. Amino Acid-Polyamine-Organocation (Apc) Tcdb:2.A.3.8.15, encoded by SLC7A9. PMID 14770309, 14770310.
- L-Tyrosine [extracellular space] + L-Valine [cytosol] ⇌ L-Tyrosine [cytosol] + L-Valine [extracellular space]. Amino Acid-Polyamine-Organocation (Apc) Tcdb:2.A.3.8.1, encoded by SLC7A5. PMID 14770309, 14770310.
- L-Tyrosine [extracellular space] ⇌ L-Tyrosine [cytosol]. L-Tyrosine Transport, encoded by SLC16A10. PMID 11827462.
- Sodium [extracellular space] + L-Serine [extracellular space] + L-Tyrosine [cytosol] → Sodium [cytosol] + L-Serine [cytosol] + L-Tyrosine [extracellular space]. Y+Lat2 Utilized Transport, encoded by SLC7A6. PMID 14770309, 14770310.
- Sodium [extracellular space] + L-Serine [cytosol] + L-Tyrosine [extracellular space] → Sodium [cytosol] + L-Serine [extracellular space] + L-Tyrosine [cytosol]. Y+Lat2 Utilized Transport, encoded by SLC7A6. PMID 14770309, 14770310.
- Sodium [extracellular space] + L-Serine [extracellular space] + L-Valine [cytosol] → Sodium [cytosol] + L-Serine [cytosol] + L-Valine [extracellular space]. Y+Lat2 Utilized Transport, encoded by SLC7A6. PMID 14770309, 14770310.
- Sodium [extracellular space] + L-Serine [cytosol] + L-Valine [extracellular space] → Sodium [cytosol] + L-Serine [extracellular space] + L-Valine [cytosol]. Y+Lat2 Utilized Transport, encoded by SLC7A6. PMID 14770309, 14770310.
- H+ [extracellular space] + L-Serine [extracellular space] → H+ [cytosol] + L-Serine [cytosol]. Major Facilitator (Mfs) Tcdb:2.A.18.8.1, encoded by SLC36A1. PMID 12748860.
- L-Serine [extracellular space] ⇌ L-Serine [cytosol]. Major Facilitator (Mfs) Tcdb:2.A.1.44.1, encoded by SLC43A1. PMID 10049700, 10574970, 11389679, 11557028, 11564694, 12824232, 12930836, 14574404, 16288981, 911815.
- 2 Sodium [extracellular space] + L-Serine [extracellular space] + Chloride [extracellular space] → 2 Sodium [cytosol] + L-Serine [cytosol] + Chloride [cytosol]. Transport of L-Serine by Atb0, encoded by SLC6A14. PMID 18195088. ATB0 is both sodium and chloride coupled, with reaction stoichiometry 2Na+:1cl:1amino acid. The transporter is localted in the intestine, has a broad substrate specificity (both neutral and cationic amino acids), but is not involved in the transport of aspartate, glutamate and proline (PMID:18195088).
- Sodium [extracellular space] + L-Serine [extracellular space] + Chloride [extracellular space] → Sodium [cytosol] + L-Serine [cytosol] + Chloride [cytosol]. Serine Transport by B0At3, encoded by SLC6A18 and CLTRN.
- Sodium [extracellular space] + L-Tryptophan [extracellular space] + L-Valine [cytosol] → Sodium [cytosol] + L-Tryptophan [cytosol] + L-Valine [extracellular space]. Y+Lat2 Utilized Transport, encoded by SLC7A6. PMID 14770309, 14770310.
- L-Tryptophan [cytosol] + 3-Hydroxy-L-Kynurenine [extracellular space] ⇌ 3-Hydroxy-L-Kynurenine [cytosol] + L-Tryptophan [extracellular space]. Transport of 3-Hydroxy-L-Kynurenine, encoded by SLC7A5.
- 2 Sodium [extracellular space] + Chloride [extracellular space] + L-Tryptophan [extracellular space] → 2 Sodium [cytosol] + Chloride [cytosol] + L-Tryptophan [cytosol]. Transport of L-Tryptophan by Atb0 Transporter, encoded by SLC6A14. PMID 18195088. ATB0 is both sodium and chloride coupled, with reaction stoichiometry 2Na+:1cl:1amino acid. The transporter is localted in the intestine, has a broad substrate specificity (both neutral and cationic amino acids), but is not involved in the transport of aspartate, glutamate and proline (PMID:18195088).
- L-Tryptophan [extracellular space] ⇌ L-Tryptophan [cytosol]. L-Tryptophan Transport, encoded by SLC36A4 or SLC16A10. PMID 11827462.
- Sodium [extracellular space] + Chloride [extracellular space] + L-Tryptophan [extracellular space] → Sodium [cytosol] + Chloride [cytosol] + L-Tryptophan [cytosol]. Tyrptophan Transport by B0At3, encoded by SLC6A18 and CLTRN.
- Sodium [extracellular space] + L-Tyrosine [cytosol] + L-Valine [extracellular space] → Sodium [cytosol] + L-Tyrosine [extracellular space] + L-Valine [cytosol]. Y+Lat2 Utilized Transport, encoded by SLC7A6. PMID 14770309, 14770310.
- Sodium [extracellular space] + L-Tyrosine [extracellular space] → Sodium [cytosol] + L-Tyrosine [cytosol]. L-Tyrosine Transport in via Sodium Symport, encoded by SLC6A14 or (SLC6A19 and CLTRN) or (SLC6A19 and ACE2). PMID 11133652, 12719981.
- Sodium [extracellular space] + L-Tyrosine [extracellular space] + L-Valine [cytosol] → Sodium [cytosol] + L-Tyrosine [cytosol] + L-Valine [extracellular space]. Y+Lat2 Utilized Transport, encoded by SLC7A6. PMID 14770309, 14770310.
- 2 Sodium [extracellular space] + Chloride [extracellular space] + L-Valine [extracellular space] → 2 Sodium [cytosol] + Chloride [cytosol] + L-Valine [cytosol]. Transport of L-Valine by Atb0 Transporter, encoded by SLC6A14. PMID 18195088. ATB0 is both sodium and chloride coupled, with reaction stoichiometry 2Na+:1cl:1amino acid. The transporter is localted in the intestine, has a broad substrate specificity (both neutral and cationic amino acids), but is not involved in the transport of aspartate, glutamate and proline (PMID:18195088).
- Sodium [extracellular space] + Chloride [extracellular space] + L-Valine [extracellular space] → Sodium [cytosol] + Chloride [cytosol] + L-Valine [cytosol]. Valine Transport by B0At3, encoded by SLC6A18 and CLTRN.
- 2 Sodium [extracellular space] + Chloride [extracellular space] + L-Tyrosine [extracellular space] → 2 Sodium [cytosol] + Chloride [cytosol] + L-Tyrosine [cytosol]. Transport of L-Tyrosine by Atb0 Transporter, encoded by SLC6A14. PMID 18195088. ATB0 is both sodium and chloride coupled, with reaction stoichiometry 2Na+:1cl:1amino acid. The transporter is localted in the intestine, has a broad substrate specificity (both neutral and cationic amino acids), but is not involved in the transport of aspartate, glutamate and proline (PMID:18195088).
- Sodium [extracellular space] + Chloride [extracellular space] + L-Tyrosine [extracellular space] → Sodium [cytosol] + Chloride [cytosol] + L-Tyrosine [cytosol]. Tyrosine Transport by B0At3, encoded by SLC6A18 and CLTRN.
- 2 Sodium [extracellular space] + L-Lysine [extracellular space] + Chloride [extracellular space] → 2 Sodium [cytosol] + L-Lysine [cytosol] + Chloride [cytosol]. Transport of L-Lysine by Atb0 Transporter, encoded by SLC6A14. PMID 18195088. ATB0 is both sodium and chloride coupled, with reaction stoichiometry 2Na+:1cl:1amino acid. The transporter is localted in the intestine, has a broad substrate specificity (both neutral and cationic amino acids), but is not involved in the transport of aspartate, glutamate and proline (PMID:18195088).
- 2 Sodium [extracellular space] + Chloride [extracellular space] + L-Phenylalanine [extracellular space] → 2 Sodium [cytosol] + Chloride [cytosol] + L-Phenylalanine [cytosol]. Transport of L-Phenylalanine by Atb0 Transporter, encoded by SLC6A14. PMID 18195088. ATB0 is both sodium and chloride coupled, with reaction stoichiometry 2Na+:1cl:1amino acid. The transporter is localted in the intestine, has a broad substrate specificity (both neutral and cationic amino acids), but is not involved in the transport of aspartate, glutamate and proline (PMID:18195088).
- L-Phenylalanine [cytosol] + 3-Methylhistidine [extracellular space] ⇌ L-Phenylalanine [extracellular space] + 3-Methylhistidine [cytosol]. Transport of Methyl-Histidine by System L Transport (Lat2), no gene assigned. PMID 2506342. If these effects were truly competitive then 3-methylhistidine may be transferred across cell membranes by carrier(s) responsible for glutamine, asparagine and histidine transfer (system N) and/or systems L and ASC. If transport is via the glutamine carrier then the interference by leucine (a system L substrate) and cysteine (a typical ASC substrate) could be non-competitive as occurs in the case of the uptake of glutamine itself (Hundal et al. 1987).
- Sodium [cytosol] + 3-Methylhistidine [cytosol] ⇌ Sodium [extracellular space] + 3-Methylhistidine [extracellular space]. Transport of Methyl-Histidine by System N Transport, no gene assigned. PMID 2506342. If these effects were truly competitive then 3-methylhistidine may be transferred across cell membranes by carrier(s) responsible for glutamine, asparagine and histidine transfer (system N) and/or systems L and ASC. If transport is via the glutamine carrier then the interference by leucine (a system L substrate) and cysteine (a typical ASC substrate) could be non-competitive as occurs in the case of the uptake of glutamine itself (Hundal et al. 1987).
- L-Leucine [cytosol] + 3-Methylhistidine [extracellular space] ⇌ L-Leucine [extracellular space] + 3-Methylhistidine [cytosol]. Transport of Methyl-Histidine by System L Transport (Lat1), no gene assigned. PMID 2506342. If these effects were truly competitive then 3-methylhistidine may be transferred across cell membranes by carrier(s) responsible for glutamine, asparagine and histidine transfer (system N) and/or systems L and ASC. If transport is via the glutamine carrier then the interference by leucine (a system L substrate) and cysteine (a typical ASC substrate) could be non-competitive as occurs in the case of the uptake of glutamine itself (Hundal et al. 1987).
- Sodium [extracellular space] + Chloride [extracellular space] + L-Leucine [extracellular space] → Sodium [cytosol] + Chloride [cytosol] + L-Leucine [cytosol]. Leucine Transport by B0At3, encoded by SLC6A18 and CLTRN.
- H2O + Leucylleucine ⇌ 2 L-Leucine in the cytosol. Hydrolysis of Leucylleucine (EC 3.4.13), encoded by LAP3. PMID 1908238, 1931152. both pig(E.C. 3.4.11.5) and human (3.4.11.1) amino peptidase have similar amino acid sequence and catalytic properties (PMID: 1908238)
- L-Leucine [cytosol] + Ornithine [extracellular space] → Ornithine [cytosol] + L-Leucine [extracellular space]. Antiport of L-Ornithine and L-Leucine by B0, +At Transporter, encoded by SLC7A9 and SLC3A1. PMID 10958334, 19184091, 18195088, 11546643. sodium independant antiport transport system, exchanges di-basic amino acids into the cells and neutral amino acids out of the cell. Located on the apical surfaces of transporting epithelia. Cellular localization being small intestine, kidney (proximal tubule), lung, placenta, brain and thymus. Requires the heterodimerization with rBAT glycoprotein. (PMID: 10958334).
- L-Leucine [cytosol] + 3-O-Methyldopa [extracellular space] ⇌ L-Leucine [extracellular space] + 3-O-Methyldopa [cytosol]. Transport of 3-O-Methyldopa, no gene assigned. PMID 2095572. These results indicated that the transcellular transport of L-alpha-methyldopa (L-alpha-MD) through the polarized Caco-2 cell monolayer was carrier mediated via the large neutral amino acid (LNAA) carrier. The similarities in the characteristics of L-alpha-MD transport exhibited by the Caco-2 model system and other intestinal models in vitro further substantiate the usefulness of this cell culture model for studying the intestinal transport of nutrients and drugs.
- Sodium [extracellular space] + Chloride [extracellular space] + L-Phenylalanine [extracellular space] → Sodium [cytosol] + Chloride [cytosol] + L-Phenylalanine [cytosol]. Phenylalanine Transport by B0At3, encoded by SLC6A18 and CLTRN.
- 2 Sodium [extracellular space] + L-Proline [extracellular space] ⇌ 2 Sodium [cytosol] + L-Proline [cytosol]. Proline Transport (Sodium Symport) (2:1), encoded by SLC6A7. PMID 12719981.
- Sodium [extracellular space] + L-Aspartate [extracellular space] + L-Proline [cytosol] → Sodium [cytosol] + L-Aspartate [cytosol] + L-Proline [extracellular space]. Aspartate Intake by System Asct-1 Transporter, encoded by SLC1A4. PMID 14502423, 11824937. ASCT-1 transport system operates at the basolateral surface, acts as an amino acid exchanger. Preferred substrates are small neutral amino acids, however shown to have transport proline and hydroxy-proline. At acidic ph also transports aspartate and glutamate. the ASCT-1 operates in a similar mechanism as ASCT-2.
- L-Aspartate [cytosol] → L-Aspartate [extracellular space]. Diffusion of Aspartate into Blood, no gene assigned.
- H+ [extracellular space] + 3 Sodium [extracellular space] + Potassium [cytosol] + L-Aspartate [extracellular space] → H+ [cytosol] + 3 Sodium [cytosol] + L-Aspartate [cytosol] + Potassium [extracellular space]. L-Aspartate Transport via Na, H Symport And K Antiport, encoded by SLC1A6 or SLC1A1 or SLC1A3 or SLC1A2 or SLC1A7. PMID 14530974. SAB  see Kanai and Hediger 2003
- H2O [cytosol] + ATP [cytosol] + Potassium [extracellular space] → ADP [cytosol] + Orthophosphate [cytosol] + H+ [extracellular space] + Potassium [cytosol]. H+/K+ Gastric/Non-Gastric P-ATPase And ABC ATPase (EC 3.6.3.10), encoded by ATP4A and ATP4B. PMID 2160952, 7900835. TV, RS (5/16/2005) This reaction are catalyzed by two classes of ATPase pumps (P-and ABC types)
- H+ [extracellular space] + 3 Sodium [extracellular space] + D-Aspartate [extracellular space] + Potassium [cytosol] → H+ [cytosol] + 3 Sodium [cytosol] + D-Aspartate [cytosol] + Potassium [extracellular space]. D-Aspartate Transport via Na, H Symport And K Antiport, encoded by SLC1A6 or SLC1A1 or SLC1A3 or SLC1A2 or SLC1A7. PMID 14530974. SAB  see Kanai and Hediger 2003
- D-Aspartate [cytosol] ⇌ D-Aspartate [extracellular space]. D-Aspartate Transport, Extracellular, no gene assigned. D-aspartate may exit by diffusion or require specific transporters.
- H2O [cytosol] + ATP [cytosol] + Sodium [cytosol] + Potassium [extracellular space] → H+ [cytosol] + ADP [cytosol] + Orthophosphate [cytosol] + Sodium [extracellular space] + Potassium [cytosol]. Na+/K+ Exchanging ATPase (EC 3.6.3.9), encoded by (ATP1B1 and ATP1A3) or (ATP1A2 and ATP1B4) or (ATP1B3 and ATP1A1) or (ATP1B1 and ATP1A4) or (ATP1B2 and ATP1A3) or (ATP1B2 and ATP1A1) or (ATP1B2 and ATP1A2) or (ATP1B1 and ATP1A1) or (ATP1B4 and ATP1A1) or (ATP1A4 and ATP1B4) or (ATP1B1 and ATP1A2). PMID 10456317, 8833915, 9159180. AMF TDV (8/25/2005, stoichiometry changed)
- H+ [extracellular space] + 3 Sodium [extracellular space] + Potassium [cytosol] + L-Glutamate [extracellular space] → H+ [cytosol] + 3 Sodium [cytosol] + L-Glutamate [cytosol] + Potassium [extracellular space]. Glutamate Transport via Na, H Symport And K Antiport, encoded by SLC1A6 or SLC1A1 or SLC1A3 or SLC1A2 or SLC1A7. PMID 14530974. SAB  see Kanai and Hediger 2003
- L-Glutamate [cytosol] + L-Cystine [extracellular space] → L-Cystine [cytosol] + L-Glutamate [extracellular space]. L-Cystine/L-Glutamate Exchanger, encoded by SLC7A11 and SLC3A2. PMID 14770310. SAB  see PMID 14770310
- Sodium [extracellular space] + L-Glutamate [extracellular space] → Sodium [cytosol] + L-Glutamate [cytosol]. Major Facilitator (Mfs) Tcdb:2.A.18.6.3, encoded by SLC38A3. PMID 10823827.
- H2O [cytosol] + ATP [cytosol] + L-Glutamate [cytosol] → H+ [cytosol] + ADP [cytosol] + Orthophosphate [cytosol] + L-Glutamate [extracellular space]. L-Glutamate Secretion via Secretory Vesicle (ATP Driven) (EC 3.6.3.21), encoded by SLC17A6 or SLC17A8 or SLC17A7. PMID 11432869, 12811560, 15383652. SAB This reaction represents the ATP driven secretion of glu from the cell.  It leaves out the vesicle because a compartment is not available for that. ATP demand is not known stoichiometrically.
- Sodium [extracellular space] + L-Glutamate [extracellular space] + L-Proline [cytosol] → Sodium [cytosol] + L-Glutamate [cytosol] + L-Proline [extracellular space]. Glutamate Intake by System Asct-1 Transporter, encoded by SLC1A4. PMID 14502423, 11824937. ASCT-1 transport system operates at the basolateral surface, acts as an amino acid exchanger. Preferred substrates are small neutral amino acids, however shown to have transport proline and hydroxy-proline. At acidic ph also transports aspartate and glutamate. the ASCT-1 operates in a similar mechanism as ASCT-2.
- L-Glutamate [cytosol] + Orotate [extracellular space] ⇌ L-Glutamate [extracellular space] + Orotate [cytosol]. Orotate-Glutamate Antiport, encoded by SLC22A7.
- Sodium [extracellular space] + Chloride [extracellular space] + L-Glutamate [extracellular space] → Sodium [cytosol] + L-Glutamate [cytosol] + Chloride [cytosol]. Glutamate Transport by B0At3, encoded by SLC6A18 and CLTRN.
- Orotate [extracellular space] ⇌ Orotate [cytosol]. Postulated Transport Reaction, no gene assigned. PMID 7419607.
- 2 Sodium [extracellular space] + Chloride [extracellular space] + L-Proline [extracellular space] → 2 Sodium [cytosol] + Chloride [cytosol] + L-Proline [cytosol]. Transport of L-Proline by the Apical Imino Amino Acid Transporters, encoded by SLC6A20 and CLTRN. PMID 19657969, 15632147, 18195088, 18400692, 16052352. IMINO transporter is suggested to be a candidate for iminoglycinuria (PMID: 16052352). Associted with collectrin in kidney.
- L-Proline [extracellular space] ⇌ L-Proline [cytosol]. Transport of Proline via Pat4, encoded by SLC36A4.
- NAD+ + L-Proline → 2 H+ + NADH + 1-Pyrroline-5-Carboxylate in the cytosol. L-ProlineNAD+ 5-Oxidoreductase (EC 1.5.1.2), encoded by PRODH2. PMID 11458019.
- H+ [extracellular space] + L-Proline [extracellular space] ⇌ H+ [cytosol] + L-Proline [cytosol]. L-Proline Reversible Transport via Proton Symport, encoded by SLC36A2 or SLC36A1. PMID 11390972, 11959859.
- Sodium [extracellular space] + Chloride [extracellular space] + L-Proline [extracellular space] → Sodium [cytosol] + Chloride [cytosol] + L-Proline [cytosol]. HMR 9617, encoded by SLC6A7.
- 4 Sodium [cytosol] + Potassium [extracellular space] + Calcium [extracellular space] ⇌ 4 Sodium [extracellular space] + Potassium [cytosol] + Calcium [cytosol]. Na+/Ca2+-K+ Antiport, encoded by SLC24A4 or SLC24A3 or SLC24A1 or SLC24A4 or SLC24A2 or SLC24A4. PMID 10484410, 10662833, 11294880, 12379639, 14770312, 9478004.
- H2O [cytosol] + ATP [cytosol] + Calcium [cytosol] → ADP [cytosol] + Orthophosphate [cytosol] + H+ [extracellular space] + Calcium [extracellular space]. Ca ATPase (EC 3.6.3.6), encoded by ATP2B3 or ATP2B2 or ATP2B1 or ATP2B4. PMID 7876199, 8396145. plasma membrane version (SR and ER versions also exist) stoichiometry actually varies (number of Ca/ATP transported). See PMID: 7876199 NJ
- 3 Sodium [extracellular space] + Calcium [cytosol] ⇌ 3 Sodium [cytosol] + Calcium [extracellular space]. Calcium / Sodium Antiporter (1:3), Reversible (EC 3.6.3.6), encoded by SLC8A3 or SLC8A3 or SLC8A3 or SLC8A1 or SLC8A3 or SLC8A3 or SLC8A2 or SLC8A3. PMID 12406570, 2484986.
- 4 Sodium [cytosol] + Ammonium [extracellular space] + Calcium [extracellular space] ⇌ Ammonium [cytosol] + 4 Sodium [extracellular space] + Calcium [cytosol]. Na+/Ca2+-NH4+ Antiport, encoded by SLC24A1 or SLC24A2. PMID 10484410, 10662833, 11294880, 12379639, 14770312, 9478004.
- H+ [extracellular space] + Calcium [cytosol] + Homocarnosine [cytosol] ⇌ H+ [cytosol] + Calcium [extracellular space] + Homocarnosine [extracellular space]. Transport of Homocarnosine, no gene assigned. PMID 24514908. Here, we compare and contrast canonical membrane transport with a novel type of Ca(2+)-H+ coupling within cytoplasm, which produces uphill Ca2+ transport energized by spatial H+ ion gradients, and can result in the cytoplasmic compartmentalization of Ca2+ without requiring a partitioning membrane. The mechanism, demonstrated in mammalian myocytes, relies on diffusible cytoplasmic buffers, such as carnosine, homocarnosine and ATP, to which Ca2+ and H+ ions bind in an apparently competitive manner. These buffer molecules can actively recruit Ca2+ to acidic microdomains, in exchange for the movem
- Calcium [extracellular space] ⇌ Calcium [cytosol]. Calcium (Ca+2) Transport via Diffusion (Extracellular to Cytosol) (EC 3.6.3.8), no gene assigned. PMID 21749716. taken from RBC model
- 2 Sodium [extracellular space] + 2 Potassium [cytosol] + Serotonin [extracellular space] ⇌ 2 Sodium [cytosol] + Serotonin [cytosol] + 2 Potassium [extracellular space]. Seratonin Reversible Transport in via Sodium Symport/Potassium Antiport (1:2), encoded by SLC6A4. PMID 12719981.
- H+ [cytosol] + Potassium [extracellular space] ⇌ H+ [extracellular space] + Potassium [cytosol]. K Transport, no gene assigned.
- Potassium [cytosol] → Potassium [extracellular space]. Transport of Potassium, encoded by (KCNJ8 and ABCC8) or (KCNJ8 and ABCC9) or (KCNJ11 and ABCC8) or (KCNJ11 and ABCC9). PMID 8584017.
- Serotonin [extracellular space] ⇌ Serotonin [cytosol]. Serotonin Uniport, encoded by SLC22A1 or SLC22A2 or SLC22A2. PMID 12883891. SAB electrogenic, Na indepdendent & rev NJ
- H+ [extracellular space] + Serotonin [extracellular space] ⇌ H+ [cytosol] + Serotonin [cytosol]. Serotonin Transport by Ent4, encoded by SLC29A4.
- Sodium [extracellular space] + L-Aspartate [extracellular space] → Sodium [cytosol] + L-Aspartate [cytosol]. Major Facilitator (Mfs) Tcdb:2.A.18.6.3, encoded by SLC38A3. PMID 10823827.
- 2 Sodium [extracellular space] + Chloride [extracellular space] + L-Methionine [extracellular space] → 2 Sodium [cytosol] + L-Methionine [cytosol] + Chloride [cytosol]. Transport of L-Methionine by Atb0 Transporter, encoded by SLC6A14. PMID 18195088. ATB0 is both sodium and chloride coupled, with reaction stoichiometry 2Na+:1cl:1amino acid. The transporter is localted in the intestine, has a broad substrate specificity (both neutral and cationic amino acids), but is not involved in the transport of aspartate, glutamate and proline (PMID:18195088).
- Sodium [extracellular space] + Chloride [extracellular space] + L-Methionine [extracellular space] → Sodium [cytosol] + L-Methionine [cytosol] + Chloride [cytosol]. Methionine Transport by B0At3, encoded by SLC6A18 and CLTRN.
- L-Homoserine [extracellular space] ⇌ L-Homoserine [cytosol]. Major Facilitator (Mfs) Tcdb:2.A.1.44.1, encoded by SLC43A1. PMID 10049700, 10574970, 11389679, 11557028, 11564694, 12824232, 12930836, 14574404, 16288981, 911815.
- Sodium [extracellular space] + Glycine [extracellular space] + Chloride [extracellular space] → Sodium [cytosol] + Glycine [cytosol] + Chloride [cytosol]. Glycine Transport by B0At3, encoded by SLC6A18 and CLTRN.
- 2 Sodium [extracellular space] + L-Glutamine [extracellular space] + Chloride [extracellular space] → 2 Sodium [cytosol] + L-Glutamine [cytosol] + Chloride [cytosol]. Transport of L-Glutamine by Atb0 Transporter, encoded by SLC6A14. PMID 18195088. ATB0 is both sodium and chloride coupled, with reaction stoichiometry 2Na+:1cl:1amino acid. The transporter is localted in the intestine, has a broad substrate specificity (both neutral and cationic amino acids), but is not involved in the transport of aspartate, glutamate and proline (PMID:18195088).
- Sodium [extracellular space] + L-Glutamine [extracellular space] + Chloride [extracellular space] → Sodium [cytosol] + L-Glutamine [cytosol] + Chloride [cytosol]. Glutamine Transport by B0At3, encoded by SLC6A18 and CLTRN.
- Sodium [extracellular space] + L-Glutamine [extracellular space] → Sodium [cytosol] + L-Glutamine [cytosol]. Transport of L-Glutamine  via Sodium Symport, Reversible, encoded by SLC38A1 or SLC6A14 or SLC38A2 or SLC38A4 or (SLC6A19 and CLTRN) or (SLC6A19 and ACE2). PMID 10747860, 10891391, 10930503, 11325958, 11342143, 11414754.
- 2 Sodium [extracellular space] + L-Cysteine [extracellular space] + Chloride [extracellular space] → 2 Sodium [cytosol] + L-Cysteine [cytosol] + Chloride [cytosol]. Transport of L-Cysteine by Atb0 Transporter, encoded by SLC6A14. PMID 18195088. ATB0 is both sodium and chloride coupled, with reaction stoichiometry 2Na+:1cl:1amino acid. The transporter is localted in the intestine, has a broad substrate specificity (both neutral and cationic amino acids), but is not involved in the transport of aspartate, glutamate and proline (PMID:18195088).
- Sodium [extracellular space] + L-Cysteine [extracellular space] + Chloride [extracellular space] → Sodium [cytosol] + L-Cysteine [cytosol] + Chloride [cytosol]. Cysteine Transport by B0At3, encoded by SLC6A18 and CLTRN.
- 2 Sodium [extracellular space] + L-Asparagine [extracellular space] + Chloride [extracellular space] → 2 Sodium [cytosol] + L-Asparagine [cytosol] + Chloride [cytosol]. Transport of L-Asparagine by Atb0 Transporter, encoded by SLC6A14. PMID 18195088. ATB0 is both sodium and chloride coupled, with reaction stoichiometry 2Na+:1cl:1amino acid. The transporter is localted in the intestine, has a broad substrate specificity (both neutral and cationic amino acids), but is not involved in the transport of aspartate, glutamate and proline (PMID:18195088).
- Sodium [extracellular space] + L-Asparagine [extracellular space] + Chloride [extracellular space] → Sodium [cytosol] + L-Asparagine [cytosol] + Chloride [cytosol]. Asparagine Transport by B0At3, encoded by SLC6A18 and CLTRN.
- 2 Sodium [extracellular space] + L-Alanine [extracellular space] + Chloride [extracellular space] → 2 Sodium [cytosol] + L-Alanine [cytosol] + Chloride [cytosol]. Transport of L-Alanine by Atb0 Transporter, encoded by SLC6A14. PMID 18195088. ATB0 is both sodium and chloride coupled, with reaction stoichiometry 2Na+:1cl:1amino acid. The transporter is localted in the intestine, has a broad substrate specificity (both neutral and cationic amino acids), but is not involved in the transport of aspartate, glutamate and proline (PMID:18195088).
- Sodium [extracellular space] + L-Alanine [extracellular space] + Chloride [extracellular space] → Sodium [cytosol] + L-Alanine [cytosol] + Chloride [cytosol]. Alanine Transport by B0At3, encoded by SLC6A18 and CLTRN.
- H+ [cytosol] + Sodium [extracellular space] + L-Alanine [extracellular space] → H+ [extracellular space] + Sodium [cytosol] + L-Alanine [cytosol]. HMR 9605, encoded by SLC38A5.
- 2 Sodium [extracellular space] + Beta-Alanine [extracellular space] + Chloride [extracellular space] → 2 Sodium [cytosol] + Beta-Alanine [cytosol] + Chloride [cytosol]. Transport of Beta Alanine by Beta Transport System, encoded by SLC6A6. PMID 19074966, 2206910, 1324004, 16956961, 15166008, 18195088. beta transporter system requires chloride ions for optimal uptake of amino acids into the cells. Expressed on both apical and basolateral membranes of renal cells. Transports taurine and beta alanine. (PMID: 18195088)
- H2O [cytosol] + ATP [cytosol] + Beta-Alanine [cytosol] → H+ [cytosol] + ADP [cytosol] + Orthophosphate [cytosol] + Beta-Alanine [extracellular space]. B-Alanine Secretion via Secretory Vesicle (ATP Driven) (EC 2.3.1.65), encoded by SLC32A1. PMID 12750892, 15383652. SAB This reaction represents the ATP driven secretion of glu from the cell.  It leaves out the vesicle because a compartment is not available for that. ATP demand is not known for sure stoichiometrically, but 1:1 H coupling ratio is assumed, which could translate to 3 b-ala/ATP.
- Beta-Alanine [cytosol] ⇌ Beta-Alanine [extracellular space]. Amino Acid Transporter Atb0+ Facilitated Diffusion, no gene assigned. PMID 10721894, 11787643, 12269802, 12504794, 16955229, 17401668, 18599538, 3132542, 487087, 551321, 6418146, 7731061, 8010975, 8382624, 8654117, 8899554, 911815, 917262.
- H+ [extracellular space] + Beta-Alanine [extracellular space] → H+ [cytosol] + Beta-Alanine [cytosol]. Transport of Beta Alanine by Pat1 in Renal And Intestinal Cells, encoded by SLC36A1. PMID 17123464, 18400692, 15345686, 18195088. PAT1 proton-amino acid co-transporter with 1:1 stoichiometry, does not discriminate between L and D isomers, located on the apical membrane of kidney and intestine (PMID: 18400692, PMID: 18195088).
- 3 Sodium [extracellular space] + Beta-Alanine [extracellular space] + 2 Chloride [extracellular space] → 3 Sodium [cytosol] + Beta-Alanine [cytosol] + 2 Chloride [cytosol]. HMR 9602, encoded by SLC6A12.
- 2 Sodium [extracellular space] + Chloride [extracellular space] + Taurine [extracellular space] → 2 Sodium [cytosol] + Chloride [cytosol] + Taurine [cytosol]. Transport of Taurine by Beta Transport System, encoded by SLC6A6. PMID 19074966, 2206910, 1324004, 16956961, 15166008, 18195088. beta transporter system requires chloride ions for optimal uptake of amino acids into the cells. Expressed on both apical and basolateral membranes of renal cells. Transports taurine and beta alanine. (PMID: 18195088)
- 2 Sodium [extracellular space] + Taurine [extracellular space] ⇌ 2 Sodium [cytosol] + Taurine [cytosol]. Taurine Transport (Sodium Symport) (2:1), encoded by SLC6A6. PMID 12719981.
- Taurine [cytosol] → Taurine [extracellular space]. Secretion of Taurine, no gene assigned. PMID 14992263. taurine is an osmolyte that aids in osmoregulation. Reactive oxygen species (ROS) and eicosanoids activate tyrosine-kinase cascade, resulting in activation of volume sensitive taurine channel. Further ROS causes membrane permeabilization that results in taruine loss.
- H+ [extracellular space] + Taurine [extracellular space] → H+ [cytosol] + Taurine [cytosol]. Transport of Taurine by Pat1, encoded by SLC36A1. PMID 19074966, 18195088, 18400692, 15345686, 17123464. PAT2 is strongly expressed in heart and lung and more weakly in kidney and muscle (PMID:18400692). PAT2 doest not strongly discriminate between L and D isomers (PMID: 18400692). PAT1 proton-amino acid co-transporter with 1:1 stoichiometry, does not discriminate between L and D isomers, located on the apical membrane of kidney and intestine (PMID: 18400692, PMID: 18195088).
- 2 Sodium [extracellular space] + Chloride [extracellular space] + Guanidinoacetic Acid [extracellular space] → 2 Sodium [cytosol] + Chloride [cytosol] + Guanidinoacetic Acid [cytosol]. Transport of Guanidinoacetic Acid, no gene assigned.
- Guanidinoacetic Acid [extracellular space] ⇌ Guanidinoacetic Acid [cytosol]. Transport of Guanidinoacetic Acid, no gene assigned.
- 2 Sodium [extracellular space] + Chloride [extracellular space] + L-Carnitine [extracellular space] → 2 Sodium [cytosol] + L-Carnitine [cytosol] + Chloride [cytosol]. Carnitine Transport by Atb0, encoded by SLC6A14.
- L-Carnitine [extracellular space] ⇌ L-Carnitine [cytosol]. L-Carnitine Reversible Transport, encoded by SLC22A5. PMID 12827517, 12883891, 9933568.
- H+ [extracellular space] + L-Carnitine [cytosol] → H+ [cytosol] + L-Carnitine [extracellular space]. L-Carnitine Outward Transport (H+ Antiport), encoded by SLC22A4. PMID 12883891. SAB H+ stoichiometry unknown
- Sodium [extracellular space] + L-Carnitine [extracellular space] → Sodium [cytosol] + L-Carnitine [cytosol]. L-Carnitine Inward Transport by Na+ Symport, encoded by SLC22A5. PMID 12883891.
- L-Carnitine [extracellular space] + Hexadecenoate (N-C16:1) [cytosol] ⇌ L-Carnitine [cytosol] + Hexadecenoate (N-C16:1) [extracellular space]. Transport of Hexadecenoate (N-C16:1) via Carnitine Antiport, no gene assigned. PMID 22041191. taken from adipocyte model
- Hexadecenoate (N-C16:1) [extracellular space] ⇌ Hexadecenoate (N-C16:1) [cytosol]. Fatty Acid Transport via Diffusion, encoded by SLC27A2. PMID 11788354, 12864740.
- H2O [cytosol] + ATP [cytosol] + Hexadecenoate (N-C16:1) [cytosol] → H+ [cytosol] + ADP [cytosol] + Orthophosphate [cytosol] + Hexadecenoate (N-C16:1) [extracellular space]. ATP-Binding Cassette (ABC) Tcdb:3.A.1.211.1, encoded by ABCA1. PMID 16858612.
- 0.0008 Adrenic Acid + 0.0051 Arachidonate + 0.0009 Arachidic Acid + 0.0009 Docosapentaenoic Acid + 0.0012 Cervonic Acid, C22:6 N-3 + 0.0001 (4Z,7Z,10Z,13Z,16Z)-Docosa-4,7,10,13,16-Pentaenoic Acid + 0.0021 Dihomo-Gamma-Linolenate + 0.0004 Omega-3-Arachidonic Acid + 0.0001 (9E)-Octadecenoic Acid + 0.2478 Hexadecanoate (N-C16:0) + 0.0395 Hexadecenoate (N-C16:1) + 0.0001 Cerotic Acid + 0.0001 Margaric Acid + 0.0001 Lignocerate + 0.0001 Linoelaidic Acid (All Trans C18:2) + 0.1573 Linoleate + 0.0073 Alpha-Linolenate + 0.0005 Gamma-Linolenate + 0.0001 Nervonic Acid + 0.0613 Octadecanoate (N-C18:0) + 0.383 Octadecenoate (N-C18:1) + 0.0039 Pentadecanoic Acid + 0.0001 Stearidonic Acid C18:4, N-3 + 0.0001 6Z,9Z,12Z,15Z,18Z,21Z-Tetracosahexaenoic Acid + 0.0001 9Z,12Z,15Z,18Z,21Z-Tetracosapentaenoic Acid + 0.0001 6Z,9Z,12Z,15Z,18Z-Tetracosapentaenoic Acid + 0.0001 9Z,12Z,15Z,18Z-Tetracosatetraenoic Acid + 0.0009 Timnodonic Acid C20:5, N-3 + 0.035 Tetradecanoic Acid + 0.0204 Vaccenic Acid + 0.0002 13-Docosenoate + 0.0002 Docosanoic Acid + 0.0046 11-Cis-Eicosenoate + 0.0023 9E-Tetradecenoic Acid (N-C14:1) + 0.0061 Dodecanoic Acid + 0.0001 10Z-Heptadecenoic Acid + 0.0023 11Z,14Z-Eicosadienoic Acid + 0.0003 11Z,14Z,17Z-Eicosatrienoic Acid + 0.0002 13Z-Eicosenoic Acid + 0.003 13Z-Octadecenoic Acid + 0.0001 13Z,16Z-Docosadienoic Acid + 0.0001 7Z-Octadecenoic Acid + 0.0004 7Z-Tetradecenoic Acid + 0.0001 10Z,13Z,16Z,19Z-Docosatetraenoic Acid + 0.0001 10Z,13Z,16Z-Docosatriynoic Acid + 0.0001 12Z,15Z,18Z,21Z-Tetracosatetraenoic Acid + 0.0001 13Z,16Z,19Z-Docosatrienoic Acid + 0.0045 7Z-Hexadecenoic Acid + 0.0002 8Z,11Z-Eicosadienoic Acid + 0.001 9Z-Eicosenoic Acid + 0.0037 9Z-Heptadecenoic Acid + 0.0001 11Z-Docosenoic Acid + 0.0001 Heneicosanoic Acid + 0.0001 5Z,8Z,11Z-Eicosatrienoic Acid + 0.0001 Nonadecanoic Acid + 0.0001 5Z-Tetradecenoic Acid + 0.0001 Tricosanoic Acid + 0.0001 Tridecanoic Acid + 0.0001 17Z-Hexacosenoic Acid → Nefa-Blood-Pool-Out in the extracellular space. HMR 0016, no gene assigned.
- 2 Chloride [extracellular space] + Hydroxide Ion [cytosol] → 2 Chloride [cytosol] + Hydroxide Ion [extracellular space]. HMR_6533, encoded by SLC26A6.
- (20S)-20-Hydroxypregn-4-En-3-One [extracellular space] + Hydroxide Ion [cytosol] ⇌ (20S)-20-Hydroxypregn-4-En-3-One [cytosol] + Hydroxide Ion [extracellular space]. Hydroxyprogesterone Transport, Antiport, encoded by SLC19A1. PMID 17687501. These results suggest that progesterone inhibits reduced folate carrier (RFC). In conclusion, our results show that progesterone, a sterol produced by the placenta, inhibits both folic acid (FA) uptake and efflux in BeWo cells and primary cultured human trophoblasts.
- (20S)-20-Hydroxypregn-4-En-3-One [cytosol] ⇌ (20S)-20-Hydroxypregn-4-En-3-One [extracellular space]. HMR_7977, no gene assigned.
- H2O [cytosol] + ATP [cytosol] + Sodium [extracellular space] + (20S)-20-Hydroxypregn-4-En-3-One [extracellular space] → H+ [cytosol] + ADP [cytosol] + Orthophosphate [cytosol] + Sodium [cytosol] + (20S)-20-Hydroxypregn-4-En-3-One [cytosol]. Hydroxyprogesterone Transport, Active, no gene assigned. PMID 14980004.
- Trans-4-Coumarate [cytosol] + Hydroxide Ion [extracellular space] ⇌ Hydroxide Ion [cytosol] + Trans-4-Coumarate [extracellular space]. Transport of Trans-4-Coumarate, Extracellular, encoded by SLC22A11. PMID 21538853, 17229912.
- Hydroxide Ion [cytosol] + 5,10-Methylenetetrahydrofolate [extracellular space] ⇌ 5,10-Methylenetetrahydrofolate [cytosol] + Hydroxide Ion [extracellular space]. Transport by Rfc into Extracellular Space, encoded by SLC19A1 or SLC19A1. PMID 12852262. added folate transporter
- H2O [cytosol] + ATP [cytosol] + 5,10-Methylenetetrahydrofolate [cytosol] → H+ [cytosol] + ADP [cytosol] + Orthophosphate [cytosol] + 5,10-Methylenetetrahydrofolate [extracellular space]. Transport by ABCa11 into Extracellular Space, encoded by ABCC11 or ABCC1 or ABCC2 or ABCB4 or ABCC4 or ABCC5 or ABCG2. PMID 21568705. added folate transporter
- H+ [extracellular space] + 5,10-Methylenetetrahydrofolate [extracellular space] → H+ [cytosol] + 5,10-Methylenetetrahydrofolate [cytosol]. Transport by Pcet into Extracellular Space, encoded by SLC46A1. PMID 24653705, 23609145. Tests different folic acid deriviatives for rescue potential, however only 5-methyltetrahydrofolic acid not the actual metabolite.